Category: Peripheral blood leukocytes
Organism: Homo sapiens
Source: UniProt tissue, tissue

Members (350):
- ABI2, ADAP1, ADAP2, ADCY10, ADGRE2, ADIPOR1, ADIPOR2, AIG1, AIM2, AKIRIN1, AKIRIN2, AKNA, ALKBH3, AMN, ANP32E, ANTXR2, APAF1, APOBEC3B, APOBEC3G, APOBR, ARAP1, ARAP2, ARHGAP9, ARMCX1, ARMCX2, ATRN, B3GALT5, B4GAT1, BANF1, BCAR1, BCORL1, BIN2, BIRC2, BIRC7, BIVM, CARD9, CASP1, CASP8, CBFA2T3, CCL28, CCP110, CCR4, CCR5, CD163L1, CD302, CD6, CEP85L, CERK, CFLAR, CHEK2
- CHST11, CHST12, CHST2, CHST7, CHSY1, CLEC12A, CLEC2D, CLEC4A, CLEC4D, CLEC7A, CLMP, CNDP2, CNOT2, CNOT3, CNTROB, COASY, COTL1, CPNE4, CPTP, CTF1, CXCL11, CXCR4, CYP1B1, CYP2S1, CYSLTR1, CYSLTR2, CYTH4, CYTIP, DEDD2, DGAT2, DIABLO, DMTF1, DNALI1, DNPH1, DOCK2, DOK2, DUSP12, EDEM2, EED, EFNA3, EHF, EHMT2, ELF1, ELL, ENTPD2, ENTPD3, EOLA1, EPB41L4A, EREG, ETV1
- F2RL3, FAF1, FBLN5, FCN1, FCRL6, FERMT1, FFAR2, FHL1, FUT9, GABARAPL1, GABARAPL3, GBA2, GCNT4, GLRX2, GLRX3, GMPR2, GOLGA6A, GOLGA8B, GPC6, GPR65, GRK2, GTDC1, GZMK, HACD2, HGS, HPSE, HSH2D, IBTK, ICOS, IFI16, IKBKE, IKZF3, IL17RB, IL18RAP, IL27RA, INMT, IPMK, IRAK2, IRF7, IRGM, ISG20, KCNE1, KCNK6, KCNQ1, KISS1R, KLHDC1, KLHDC2, KLRF1, KPNA4, LAPTM5
- LAX1, LCN2, LCP2, LDB1, LGALS9, LHFPL2, LITAF, LPAR1, LPAR3, LPAR6, LRPPRC, LRRC25, LRRC8C, LTF, LUC7L3, LYST, LZTFL1, MADCAM1, MAML1, MAP1LC3A, MAP3K14, MAP3K15, MAP3K7CL, MAVS, MDFIC, MDS2, MED13L, MEFV, METTL3, MGAT4A, MGST3, MKRN2, MLF1, MMACHC, MMP19, MMP21, MOCS2, MRPS30, MYO9B, NAGLU, NAPSA, NBEAL1, NDN, NDRG1, NFAT5, NFATC3, NFKBIZ, NLRP12, NLRP6, NOTCH4
- NOX1, NRG3, NUP50, NUPR1, OTUD5, PAFAH1B3, PAK1IP1, PARVG, PBOV1, PDE8A, PDGFC, PDLIM1, PGAP6, PHF19, PIAS4, PIM3, PLA2G10, PLA2G15, PLA2G3, PLAC8, PLEKHA1, PLEKHA2, PLXND1, PNO1, POLK, PQBP1, PRAC2, PRAM1, PRELID1, PREX1, PSTPIP1, PTPRT, PUF60, PYCARD, PYHIN1, RAD51AP1, RCAN3, RCSD1, RELL2, RELT, RFFL, RIPK2, RNASEL, RNF216, RTKN, RWDD3, S100A14, S1PR5, SAMHD1, SECTM1
- SEPTIN9, SFRP1, SGPP2, SH2D1A, SH2D2A, SH3GLB1, SHARPIN, SIGLEC5, SIGLEC7, SLA2, SLAMF7, SLAMF9, SLC11A1, SLC25A33, SLC2A6, SLC39A14, SLC43A2, SLC5A11, SLC7A7, SMAD6, SMAP1, SMIM29, SNX9, SOCS1, SOCS3, SP110, SP140, SPARCL1, ST8SIA4, STC1, STC2, STK10, STK38, STK40, SULT1B1, SYNE1, TAX1BP3, TBC1D10C, TBC1D3, TERF2, TICAM2, TIRAP, TLK2, TLR1, TLR2, TLR4, TLR9, TM6SF1, TM7SF2, TNFRSF10A
- TNFRSF10D, TNFRSF13B, TNFRSF13C, TNFRSF18, TNFRSF19, TNFRSF21, TNKS1BP1, TNKS2, TPK1, TRDMT1, TRIB1, TRIB2, TRIB3, TRIM22, TRIM28, TRIM34, TRIP11, TRPM5, TRPT1, TSPAN32, TSSK6, TSTD1, TTYH2, TTYH3, TXNRD2, TYROBP, U2AF1L4, UBASH3A, UBE2K, UBE4B, UEVLD, UHMK1, UNC45A, UXT, VPS29, VPS45, VRK2, WASF2, WWP2, XPO1, XRN2, XRRA1, ZBTB20, ZFAND5, ZFAT, ZMIZ1, ZNF200, ZNF593, ZNF71, ZNF750